Organism: Homo sapiens

Subunits
Four and a half LIM domains protein 2 (FHL2, UniProt Q14192). May function as a molecular transmitter linking various signaling pathways to transcriptional regulation. Negatively regulates the transcriptional repressor E4F1 and may function in cell growth. Inhibits the transcriptional activity of FOXO1 and its apoptotic function by enhancing the interaction of FOXO1 with SIRT1 and FOXO1 deacetylation.
Forkhead box protein O1 (FOXO1, UniProt Q12778). Transcription factor that is the main target of insulin signaling and regulates metabolic homeostasis in response to oxidative stress. Binds to the insulin response element (IRE) with consensus sequence 5'-TT[G/A]TTTTG-3' and the related Daf-16 family binding element (DBE) with consensus sequence 5'-TT[G/A]TTTAC-3'. Activity suppressed by insulin. Main regulator of redox balance and osteoblast numbers and controls bone mass. Orchestrates the endocrine function of the skeleton in regulating glucose metabolism. Acts synergistically with ATF4 to suppress osteocalcin/BGLAP activity, increasing glucose levels and triggering glucose intolerance and insulin insensitivity. Also suppresses the transcriptional activity of RUNX2, an upstream activator of osteocalcin/BGLAP. In hepatocytes, promotes gluconeogenesis by acting together with PPARGC1A and CEBPA to activate the expression of genes such as IGFBP1, G6PC and PCK1. Important regulator of cell death acting downstream of CDK1, PKB/AKT1 and SKT4/MST1. Promotes neural cell death. Mediates insulin action on adipose tissue. Regulates the expression of adipogenic genes such as PPARG during preadipocyte differentiation and, adipocyte size and adipose tissue-specific gene expression in response to excessive calorie intake. Regulates the transcriptional activity of GADD45A and repair of nitric oxide-damaged DNA in beta-cells. Required for the autophagic cell death induction in response to starvation or oxidative stress in a transcription-independent manner.
NAD-dependent protein deacetylase sirtuin-1 (SIRT1, UniProt Q96EB6), EC 3.5.1.-. NAD-dependent protein deacetylase that links transcriptional regulation directly to intracellular energetics and participates in the coordination of several separated cellular functions such as cell cycle, response to DNA damage, metobolism, apoptosis and autophagy. Can modulate chromatin function through deacetylation of histones and can promote alterations in the methylation of histones and DNA, leading to transcriptional repression. Deacetylates a broad range of transcription factors and coregulators, thereby regulating target gene expression positively and negatively. Serves as a sensor of the cytosolic ratio of NAD(+)/NADH which is altered by glucose deprivation and metabolic changes associated with caloric restriction. Is essential in skeletal muscle cell differentiation and in response to low nutrients mediates the inhibitory effect on skeletal myoblast differentiation which also involves 5'-AMP-activated protein kinase (AMPK) and nicotinamide phosphoribosyltransferase (NAMPT). Component of the eNoSC (energy-dependent nucleolar silencing) complex, a complex that mediates silencing of rDNA in response to intracellular energy status and acts by recruiting histone-modifying enzymes. The eNoSC complex is able to sense the energy status of cell: upon glucose starvation, elevation of NAD(+)/NADP(+) ratio activates SIRT1, leading to histone H3 deacetylation followed by dimethylation of H3 at 'Lys-9' (H3K9me2) by SUV39H1 and the formation of silent chromatin in the rDNA locus. Deacetylates 'Lys-266' of SUV39H1, leading to its activation. Inhibits skeletal muscle differentiation by deacetylating PCAF and MYOD1. Deacetylates H2A and 'Lys-26' of HIST1H1E. Deacetylates 'Lys-16' of histone H4 (in vitro). Involved in NR0B2/SHP corepression function through chromatin remodeling: Recruited to LRH1 target gene promoters by NR0B2/SHP thereby stimulating histone H3 and H4 deacetylation leading to transcriptional repression. Proposed to contribute to genomic integrity via positive regulation of telomere length; however, reports on localization to pericentromeric heterochromatin are conflicting. Proposed to play a role in constitutive heterochromatin (CH) formation and/or maintenance through regulation of the available pool of nuclear SUV39H1. Upon oxidative/metabolic stress decreases SUV39H1 degradation by inhibiting SUV39H1 polyubiquitination by MDM2. This increase in SUV39H1 levels enhances SUV39H1 turnover in CH, which in turn seems to accelerate renewal of the heterochromatin which correlates with greater genomic integrity during stress response. Deacetylates 'Lys-382' of p53/TP53 and impairs its ability to induce transcription-dependent proapoptotic program and modulate cell senescence. Deacetylates TAF1B and thereby represses rDNA transcription by the RNA polymerase I. Deacetylates MYC, promotes the association of MYC with MAX and decreases MYC stability leading to compromised transformational capability. Deacetylates FOXO3 in response to oxidative stress thereby increasing its ability to induce cell cycle arrest and resistance to oxidative stress but inhibiting FOXO3-mediated induction of apoptosis transcriptional activity; also leading to FOXO3 ubiquitination and protesomal degradation. Appears to have a similar effect on MLLT7/FOXO4 in regulation of transcriptional activity and apoptosis. Deacetylates DNMT1; thereby impairs DNMT1 methyltransferase-independent transcription repressor activity, modulates DNMT1 cell cycle regulatory function and DNMT1-mediated gene silencing. Deacetylates RELA/NF-kappa-B p65 thereby inhibiting its transactivating potential and augments apoptosis in response to TNF-alpha. Deacetylates HIF1A, KAT5/TIP60, RB1 and HIC1. Deacetylates FOXO1 resulting in its nuclear retention and enhancement of its transcriptional activity leading to increased gluconeogenesis in liver. Inhibits E2F1 transcriptional activity and apoptotic function, possibly by deacetylation. Involved in HES1- and HEY2-mediated transcriptional repression. In cooperation with MYCN seems to be involved in transcriptional repression of DUSP6/MAPK3 leading to MYCN stabilization by phosphorylation at 'Ser-62'. Deacetylates MEF2D. Required for antagonist-mediated transcription suppression of AR-dependent genes which may be linked to local deacetylation of histone H3. Represses HNF1A-mediated transcription. Required for the repression of ESRRG by CREBZF. Modulates AP-1 transcription factor activity. Deacetylates NR1H3 AND NR1H2 and deacetylation of NR1H3 at 'Lys-434' positively regulates transcription of NR1H3:RXR target genes, promotes NR1H3 proteosomal degradation and results in cholesterol efflux; a promoter clearing mechanism after reach round of transcription is proposed. Involved in lipid metabolism. Implicated in regulation of adipogenesis and fat mobilization in white adipocytes by repression of PPARG which probably involves association with NCOR1 and SMRT/NCOR2. Deacetylates ACSS2 leading to its activation, and HMGCS1. Involved in liver and muscle metabolism. Through deacteylation and activation of PPARGC1A is required to activate fatty acid oxidation in skeletel muscle under low-glucose conditions and is involved in glucose homeostasis. Involved in regulation of PPARA and fatty acid beta-oxidation in liver. Involved in positive regulation of insulin secretion in pancreatic beta cells in response to glucose; the function seems to imply transcriptional repression of UCP2. Proposed to deacetylate IRS2 thereby facilitating its insuline-induced tyrosine phosphorylation. Deacetylates SREBF1 isoform SREBP-1C thereby decreasing its stability and transactivation in lipogenic gene expression. Involved in DNA damage response by repressing genes which are involved in DNA repair, such as XPC and TP73, deacetylating XRCC6/Ku70, and faciliting recruitment of additional factors to sites of damaged DNA, such as SIRT1-deacetylated NBN can recruit ATM to initiate DNA repair and SIRT1-deacetylated XPA interacts with RPA2. Also involved in DNA repair of DNA double-strand breaks by homologous recombination and specifically single-strand annealing independently of XRCC6/Ku70 and NBN. Transcriptional suppression of XPC probably involves an E2F4:RBL2 suppressor complex and protein kinase B (AKT) signaling. Transcriptional suppression of TP73 probably involves E2F4 and PCAF. Deacetylates WRN thereby regulating its helicase and exonuclease activities and regulates WRN nuclear translocation in response to DNA damage. Deacetylates APEX1 at 'Lys-6' and 'Lys-7' and stimulates cellular AP endonuclease activity by promoting the association of APEX1 to XRCC1. Increases p53/TP53-mediated transcription-independent apoptosis by blocking nuclear translocation of cytoplasmic p53/TP53 and probably redirecting it to mitochondria. Deacetylates XRCC6/Ku70 at 'Lys-539' and 'Lys-542' causing it to sequester BAX away from mitochondria thereby inhibiting stress-induced apoptosis. Is involved in autophagy, presumably by deacetylating ATG5, ATG7 and MAP1LC3B/ATG8. Deacetylates AKT1 which leads to enhanced binding of AKT1 and PDK1 to PIP3 and promotes their activation. Proposed to play role in regulation of STK11/LBK1-dependent AMPK signaling pathways implicated in cellular senescence which seems to involve the regulation of the acetylation status of STK11/LBK1. Can deacetylate STK11/LBK1 and thereby increase its activity, cytoplasmic localization and association with STRAD; however, the relevance of such activity in normal cells is unclear. In endothelial cells is shown to inhibit STK11/LBK1 activity and to promote its degradation. Deacetylates SMAD7 at 'Lys-64' and 'Lys-70' thereby promoting its degradation. Deacetylates CIITA and augments its MHC class II transacivation and contributes to its stability. Deacteylates MECOM/EVI1. Isoform 2 is shown to deacetylate 'Lys-382' of p53/TP53, however with lower activity than isoform 1. In combination, the two isoforms exert an additive effect. Isoform 2 regulates p53/TP53 expression and cellular stress response and is in turn repressed by p53/TP53 presenting a SIRT1 isoform-dependent auto-regulatory loop. In case of HIV-1 infection, interacts with and deacetylates the viral Tat protein. The viral Tat protein inhibits SIRT1 deacetylation activity toward RELA/NF-kappa-B p65, thereby potentiates its transcriptional activity and SIRT1 is proposed to contribute to T-cell hyperactivation during infection. SirtT1 75 kDa fragment: catalytically inactive 75SirT1 may be involved in regulation of apoptosis. May be involved in protecting chondrocytes from apoptotic death by associating with cytochrome C and interfering with apoptosome assembly.

Enzyme or complex: FOXO1-FHL2-SIRT1 complex